Podophyllotoxin
Mus musculus, Comparative Toxicogenomics Database, MeSH D011034

Interactions in context:
- Podophyllotoxin inhibits the reaction [Tetradecanoylphorbol Acetate results in increased activity of ODC1 protein] (PMID 9270009)

Effects on cell and tissue processes:
- Podophyllotoxin affects acetylcholine metabolic process, in Heart (PMID 39706312)
- [Podophyllotoxin affects acetylcholine metabolic process] which results in decreased abundance of Acetylcholine, in Heart (PMID 39706312)
- Podophyllotoxin affects alcohol metabolic process, in Heart (PMID 39706312)
- [Podophyllotoxin affects alcohol metabolic process] which results in increased abundance of Ethanolamine, in Heart (PMID 39706312)
- [Podophyllotoxin affects alcohol metabolic process] which results in increased abundance of phosphorylethanolamine, in Heart (PMID 39706312)
- Podophyllotoxin affects amino acid metabolic process, in Heart (PMID 39706312)
- [Podophyllotoxin affects amino acid metabolic process] which results in decreased abundance of Aspartic Acid, in Heart (PMID 39706312)
- [Podophyllotoxin affects amino acid metabolic process] which results in decreased abundance of cinnamoylglycine, in Heart (PMID 39706312)
- [Podophyllotoxin affects amino acid metabolic process] which results in decreased abundance of ectoine, in Heart (PMID 39706312)
- [Podophyllotoxin affects amino acid metabolic process] which results in decreased abundance of Glutamic Acid, in Heart (PMID 39706312)
- [Podophyllotoxin affects amino acid metabolic process] which results in decreased abundance of Glycine, in Heart (PMID 39706312)
- [Podophyllotoxin affects amino acid metabolic process] which results in decreased abundance of glycocyamine, in Heart (PMID 39706312)
- [Podophyllotoxin affects amino acid metabolic process] which results in increased abundance of 3-methylhistidine, in Heart (PMID 39706312)
- [Podophyllotoxin affects amino acid metabolic process] which results in increased abundance of aceturic acid, in Heart (PMID 39706312)
- [Podophyllotoxin affects amino acid metabolic process] which results in increased abundance of alpha-aminobutyric acid, in Heart (PMID 39706312)
- [Podophyllotoxin affects amino acid metabolic process] which results in increased abundance of Cystathionine, in Heart (PMID 39706312)
- [Podophyllotoxin affects amino acid metabolic process] which results in increased abundance of dimethylglycine, in Heart (PMID 39706312)
- [Podophyllotoxin affects amino acid metabolic process] which results in increased abundance of Glutamine, in Heart (PMID 39706312)
- [Podophyllotoxin affects amino acid metabolic process] which results in increased abundance of homocitrulline, in Heart (PMID 39706312)
- [Podophyllotoxin affects amino acid metabolic process] which results in increased abundance of Kynurenine, in Heart (PMID 39706312)
- [Podophyllotoxin affects amino acid metabolic process] which results in increased abundance of methionine sulfone, in Heart (PMID 39706312)
- [Podophyllotoxin affects amino acid metabolic process] which results in increased abundance of N-acetylserine, in Heart (PMID 39706312)
- [Podophyllotoxin affects amino acid metabolic process] which results in increased abundance of N-carbamoyl-beta-alanine, in Heart (PMID 39706312)
- [Podophyllotoxin affects amino acid metabolic process] which results in increased abundance of N-epsilon-acetyllysine, in Heart (PMID 39706312)
- [Podophyllotoxin affects amino acid metabolic process] which results in increased abundance of N-formylglycine, in Heart (PMID 39706312)
- [Podophyllotoxin affects amino acid metabolic process] which results in increased abundance of Norleucine, in Heart (PMID 39706312)
- [Podophyllotoxin affects amino acid metabolic process] which results in increased abundance of Pyrrolidonecarboxylic Acid, in Heart (PMID 39706312)
- Podophyllotoxin affects carbohydrate metabolic process, in Heart (PMID 39706312)
- [Podophyllotoxin affects carbohydrate metabolic process] which results in decreased abundance of 1,5-anhydroglucitol, in Heart (PMID 39706312)
- [Podophyllotoxin affects carbohydrate metabolic process] which results in decreased abundance of mannosamine, in Heart (PMID 39706312)
- [Podophyllotoxin affects carbohydrate metabolic process] which results in decreased abundance of Mannose, in Heart (PMID 39706312)
- Podophyllotoxin affects carboxylic acid metabolic process, in Heart (PMID 39706312)
- [Podophyllotoxin affects carboxylic acid metabolic process] which results in decreased abundance of hippuric acid, in Heart (PMID 39706312)
- [Podophyllotoxin affects carboxylic acid metabolic process] which results in increased abundance of 2-hydroxybutyric acid, in Heart (PMID 39706312)
- [Podophyllotoxin affects carboxylic acid metabolic process] which results in increased abundance of 2-hydroxyisobutyric acid, in Heart (PMID 39706312)
- [Podophyllotoxin affects carboxylic acid metabolic process] which results in increased abundance of 3-Hydroxybutyric Acid, in Heart (PMID 39706312)
- [Podophyllotoxin affects carboxylic acid metabolic process] which results in increased abundance of 3-hydroxyglutaric acid, in Heart (PMID 39706312)
- [Podophyllotoxin affects carboxylic acid metabolic process] which results in increased abundance of 3-hydroxyisobutyric acid, in Heart (PMID 39706312)
- [Podophyllotoxin affects carboxylic acid metabolic process] which results in increased abundance of beta-hydroxyisovaleric acid, in Heart (PMID 39706312)
- Podophyllotoxin results in decreased cell population proliferation, in Lymphocytes, Cell Line, Tumor (PMID 21916509)
- Podophyllotoxin affects heterocycle metabolic process, in Heart (PMID 39706312)
- [Podophyllotoxin affects heterocycle metabolic process] which results in decreased abundance of trigonelline, in Heart (PMID 39706312)
- [Podophyllotoxin affects heterocycle metabolic process] which results in increased abundance of imidazole, in Heart (PMID 39706312)
- Podophyllotoxin affects host-mediated regulation of intestinal microbiota composition, in Digestive System (PMID 39706312)
- Podophyllotoxin affects lipid metabolic process, in Heart (PMID 39706312)
- [Podophyllotoxin affects lipid metabolic process] which results in decreased abundance of alpha-Linolenic Acid, in Heart (PMID 39706312)
- [Podophyllotoxin affects lipid metabolic process] which results in increased abundance of 2-hydroxy-2-methylbutyric acid, in Heart (PMID 39706312)
- Podophyllotoxin affects neuromuscular process controlling posture, in Body Regions (PMID 39706312)
- Podophyllotoxin affects peptide metabolic process, in Heart (PMID 39706312)
- [Podophyllotoxin affects peptide metabolic process] which results in decreased abundance of Carnosine, in Heart (PMID 39706312)
- [Podophyllotoxin affects peptide metabolic process] which results in increased abundance of Anserine, in Heart (PMID 39706312)
- Podophyllotoxin results in increased pilomotor reflex, in Hair (PMID 39706312)
- Podophyllotoxin affects purine nucleoside metabolic process, in Heart (PMID 39706312)
- [Podophyllotoxin affects purine nucleoside metabolic process] which results in increased abundance of 2'-O-methylguanosine, in Heart (PMID 39706312)
- Podophyllotoxin affects pyrimidine nucleoside metabolic process, in Heart (PMID 39706312)
- [Podophyllotoxin affects pyrimidine nucleoside metabolic process] which results in increased abundance of 5-hydroxymethyl-2'-deoxycytidine, in Heart (PMID 39706312)
- [Podophyllotoxin affects pyrimidine nucleoside metabolic process] which results in increased abundance of Deoxyuridine, in Heart (PMID 39706312)
- [Podophyllotoxin affects pyrimidine nucleoside metabolic process] which results in increased abundance of N-acetylcytidine, in Heart (PMID 39706312)
- Podophyllotoxin affects pyrimidine nucleotide metabolic process, in Heart (PMID 39706312)
- [Podophyllotoxin affects pyrimidine nucleotide metabolic process] which results in increased abundance of Cytidine Diphosphate Choline, in Heart (PMID 39706312)
- [Podophyllotoxin affects pyrimidine nucleotide metabolic process] which results in increased abundance of Pseudouridine, in Heart (PMID 39706312)
- Podophyllotoxin affects steroid metabolic process, in Heart (PMID 39706312)
- [Podophyllotoxin affects steroid metabolic process] which results in increased abundance of 17-alpha-Hydroxyprogesterone, in Heart (PMID 39706312)
- [Podophyllotoxin affects steroid metabolic process] which results in increased abundance of Corticosterone, in Heart (PMID 39706312)
- [Podophyllotoxin affects steroid metabolic process] which results in increased abundance of Cortodoxone, in Heart (PMID 39706312)
- [Podophyllotoxin affects steroid metabolic process] which results in increased abundance of Desoxycorticosterone, in Heart (PMID 39706312)
- Podophyllotoxin results in decreased white fat cell proliferation, in Epididymis (PMID 39706312)
- Podophyllotoxin results in decreased white fat cell proliferation, in Groin (PMID 39706312)
